1-(11Z-eicosenoyl)-2-(9Z,12Z,15Z-octadecadienoyl)-sn-glycero-3-phosphoserine (cpd25237) in ModelSEED biochemistry

formula C44H77NO10P, charge -1, mass 811.0; SMILES CC/C=C\C/C=C\C/C=C\CCCCCCCC(=O)O[C@H](COC(=O)CCCCCCCCC/C=C\CCCCCCCC)COP(=O)([O-])OC[C@H]([NH3+])C(=O)[O-]; InChIKey QREHMAHNWVVNGX-LTOHLDJJSA-M

Synonyms: 1-(11Z-icosenoyl)-2-(9Z,12Z,15Z-octadecadienoyl)-sn-glycero-3-phosphoserine; 1-20:1-2-18:3-phosphatidylserine; 20:1-18:3-PS; phosphatidyl-L-serine (1-20:1-2-18:3)

MetaCyc CPD-8400

Formed in:
- H2O [inside] + ATP [inside] + 1-(11Z-eicosenoyl)-2-(9Z,12Z,15Z-octadecadienoyl)-sn-glycero-3-phosphoserine [inside] => ADP [inside] + Phosphate [inside] + H+ [inside] + 1-(11Z-eicosenoyl)-2-(9Z,12Z,15Z-octadecadienoyl)-sn-glycero-3-phosphoserine [outside] (rxn18328, EC 3.6.3.1)
- L-Serine + 1-(11Z-eicosenoyl)-2-(9Z,12Z,15Z-octadecatrienoyl)-sn-glycero-3-phosphoethanolamine <=> Aminoethanol + 1-(11Z-eicosenoyl)-2-(9Z,12Z,15Z-octadecadienoyl)-sn-glycero-3-phosphoserine (rxn23689, EC 2.7.8.29)
Consumed in:
- H+ + 1-(11Z-eicosenoyl)-2-(9Z,12Z,15Z-octadecadienoyl)-sn-glycero-3-phosphoserine => CO2 + 1-(11Z-eicosenoyl)-2-(9Z,12Z,15Z-octadecatrienoyl)-sn-glycero-3-phosphoethanolamine (rxn36972, EC 4.1.1.65)